Automatic matches of the figure's words to Homo sapiens gene names (unchecked): CDCA5, PTTG1, DBF4, CDKN2A, AURKB, THBS1, GTF2H1, HTATIP2, MYC, TP53, TSG101, CCNB1, HMMR, CD44, DGKZ, CCNB2, CENPK, CENPE, MIR98, MIR183
Automatic matches of the figure's words to Mus musculus gene names (unchecked): Cdca5, Pttg1, Dbf4, Cdkn2a, Aurkb, Thbs1, Gtf2h1, Htatip2, Myc, Tsg101, Ccnb1, Hmmr, Cd44, Dgkz, Ccnb2, E2f2, Cenpk, Cenpe, Mir98, Mir183

Caption: The “aggressive pathway.” Up-regulated genes (red) and downregulated genes (blue) are interconnected in a pathway involved in cell cycle control. MiRNAs and their predicted targets are linked by bold lines. The demonstrated targets are linked by solid lines, whereas predicted ones are linked by dotted lines. The genes HTATIP2, DGKZ, CD44, TSG101, and GTF2H1 are downregulated because of an allelic loss (chr11p region) ().
Paper: Deregulation of miR-183 and KIAA0101 in Aggressive and Malignant Pituitary Tumors. Magali Roche, et al. Front Med (Lausanne). 2015;2:54. PMC4530307, F1
Pathway figure: “aggressive pathway.” Up-regulated genes (red) and downregulated genes (blue) are interconnected in a pathway involved in cell cycle control
